Complex: ESR1-LCOR complex
Species: Homo sapiens
Database: CORUM
Description: Endogenous LCoR coimmunoprecipitates with endogenous estrogen receptor alpha (ESR1) in an estradiol-dependent manner.
Functions: nucleus; regulation of DNA-templated transcription; response to estradiol
Drugs: Using luciferase reporter gene experiments in COS-7 cells, it was shown that estradiol increases the activity of the ESR1-LCOR complex (PMID: 12535528). However, LCOR acts as nuclear receptor corepressor.
Cell line: MCF-7 cells
Purification: bioluminescence resonance energy transfer; two hybrid; coimmunoprecipitation; gst pull down
Reference: PMID 12535528

Subunits (2):
- ESR1 (estrogen receptor 1): Estrogen receptor
- LCOR (ligand dependent nuclear receptor corepressor): Ligand-dependent corepressor
